Organism: Paracidovorax citrulli (strain AAC00-1) (Acidovorax citrulli)

Sub-pathway: L-homocysteine from S-adenosyl-L-homocysteine
Step 1 of 1: Adenosylhomocysteinase, gene ahcY (Aave_4060), UniProt A1TUG3, EC 3.13.2.1
  S-adenosyl-L-homocysteine + H2O = L-homocysteine + adenosine [RHEA:21708]
  Cofactors: NAD(+)
  Location: Cytoplasm
  Evidence for the pathway: by sequence model

Pathway: L-homocysteine biosynthesis (amino-acid biosynthesis) in Paracidovorax citrulli (strain AAC00-1) (Acidovorax citrulli).
